SdhR regulon
Bordetella avium 197N, RegPrecise 3

Biological process: Tricarboxylic acid cycle
Regulator family: GntR/Others
Regulator locus tag: BAV1181
Regulog: SdhR - Alcaligenaceae
Regulator type: Transcription factor
Size: 10 genes in 4 operons
Method: comparative genomics reconstruction; positions are relative to the first gene's start codon

Regulated operons:
Operon acnA
  Site: TCCCAGGTCTTATATAAGATAAAAGA at -124 (score 6.4)
  acnA (BAV2514): Aconitate hydratase (EC 4.2.1.3)
Operon acnB
  Site: CCACAGGTCTTATATAAGATATAAGA at -97 (score 6.6)
  acnB (BAV2509): Aconitate hydratase (EC 4.2.1.3)
Operon sdhR-sdhC-sdhD-sdhA-sdhB-COG2938-gltA
  Site: TCTTATATCTTATATAAGACATAAGA at -184 (score 7.8)
  sdhR (BAV1181): Transcriptional regulator of TCA cycle, GntR family
  sdhC (BAV1182): Succinate dehydrogenase cytochrome b-556 subunit
  sdhD (BAV1183): Succinate dehydrogenase, hydrophobic subunit, cytochrome b556
  sdhA (BAV1184): Succinate dehydrogenase flavoprotein subunit (EC 1.3.99.1)
  sdhB (BAV1185): Succinate dehydrogenase iron-sulfur protein (EC 1.3.99.1)
  COG2938 (BAV1186): succinate dehydrogenase iron-sulfur subunit
  gltA (BAV1187): Citrate synthase (si) (EC 2.3.3.1)
Operon mdh
  Site: TCTTATGTCTTATATAAGATATAAGA at -159 (score 7.8)
  mdh (BAV1180): Malate dehydrogenase (EC 1.1.1.37)
